MNXR133571: reaction in the MetaNetX namespace

Reaction: GDP-4-keto-3,6-dideoxy-D-mannose + NADPH = GDP-beta-L-colitose + NADP(+)
Not balanced or not checked.

The same reaction in each source database:
- SABIO-RK 7949: H+ + NADPH + GDP-4-keto-3,6-dideoxy-D-mannose = NADP+ + GDP-L-colitose
